Isotopomer formation through carbon distribution of [1,2-13C2]-glucose
EDIM-TKTL1/Apo10 Blood Test: An Innate Immune System Based Liquid Biopsy for the Early Detection, Characterization and Targeted Treatment of Cancer. Johannes F. Coy. Int J Mol Sci. 2017 Apr;18(4):878. PMC5412459, F1

Overview of isotopomer formation through carbon distribution of [1,2-13C2]-glucose. Distribution of carbon atoms from [1,2-13C2]-glucose results in the presence of different kinds of isotopomers from lactate, glutamate and ribose-5-phosphate and reflect the involvement of specific pathways (italic). Ribose-5-phosphate incorporating 3, 4 or 5 13C atoms (m3, m4 and m5) is generated through recirculation of labeled molecules in the pentose phosphate pathway PPP. Carbons are represented by circles. Filled circles represent carbons that have incorporated label form [1,2-13C2]-glucose, open circles represent unlabeled carbons. Circles containing P represent phosphate groups. Abbreviations: m1, m2, isotopologues; 1,3BPG, 1,3-bisphosphoglycerate; 2PG, 2-phosphoglycerate; 3PG, 3-phosphoglycerate; 6PG, 6-phosphogluconate; 6PGL, 6-phosphogluconolactone; AcCoA, acetyl-CoA; Cit, citrate; DHAP, dihydroxyacetone phosphate; E4P, erythrose-4-phosphate; FA, fatty acids; F1,6P2, fructose-1,6-bisphosphate; F6P, fructose-6-phosphate; Fum, fumarate; G3P, glyceraldehyde-3-phosphate; Glc, glucose; G6P, glucose-6-phosphate; Iso, isocitrate; Lac, lactate; Mal, malate; MalCoA, malonyl-CoA; NonOx, nonoxidative; OAA, oxaloacetate; PC, pyruvatecarboxylase; PDH, pyruvatedehydrogenase; PEP, phosphoenolpyruvate; Pyr, pyruvate; R5P, ribose-5-phosphate; Ru5P, ribulose-5-phosphate; S7P, sedoheptulose-7-phosphate; Succ, succinate; SucCoA, succinyl- CoA; TCA, tricarboxylic acid; TKT, Transketolase; TKTL1, Transketolase-like 1; X5P, xylulose-5-phosphate; αKG, α-ketoglutarate. Figure published in [].

Possible Homo sapiens genes, matched automatically to the figure's text: TKT, TKTL1, CIT, MAL, PC
